Organism: Homo sapiens
Source: UniProt family, family

Members (3):
1. MSRB1, MSRB2, MSRB3

Category: MsrB Met sulfoxide reductase